Text mining of the figure suggests these Homo sapiens genes: HIF1A, HK2, MTOR, VHL, FBP1, PTEN
Text mining of the figure suggests these Mus musculus genes: Hif1a, Hk2, Mtor, Vhl, Fbp1, Pten

Caption: Direct and indirect epigenetic control of cellular metabolism. The DNA and histones methylation status influences the glycolytic flux through promoter hypermethylation or hypomethylation of enzymes with key-roles in the glycolytic pathway. Indeed, hypomethylation of PKM2 (pyruvate kinase embryonic isozyme M2) or HK2 (hexokinase 2) promoters is associated with the high glycolytic flow, whereas the downregulation of fructose 1,6-biphosphatase (FBP1) expression, due to promoter hypermethylation, inhibits gluconeogenesis and favors glycolytic metabolism. Moreover, epigenetic mechanisms indirectly control cell metabolism by promoter hypermethylation and consequent silencing of numerous tumor suppressor genes that repress PI3K/AKT/mTOR and HIF1α signaling pathways, two pro-tumorigenic cascades involved in prompting Warburg metabolism. Additionally, numerous histone demethylases, remodeling histone methylation patterns, influence cellular metabolism promoting transcriptional activation of several glycolytic genes, such as glucose transporter type 1 (GLUT1) and monocarboxylate transporter 4 (MCT4), as well as mediating the activity and/or availability of crucial transcription factors. Abbreviations: G6P-Glucose 6-Phosphate; F6P-Fructose 6-Phosphate; F1,6BP - Fructose 1,6-Biphosphate; DHAP Dihydroxyacetone Phosphate; G3P-Glyceraldehyde 3-Phosphate; 1,3BPG-1,3-Biphosphoglycerate; 3PG-3-Phosphoglycerate; 2PG-2-Phosphoglycerate; PEP-Phosphoenolpyruvate; TKRs-Tyrosine Kinase Receptors; PTEN-phosphatase and Tensin homolog; LKB1- Liver kinase B1; VHL-Von Hippel-Lindau tumor suppressor; PHD-Prolyl Hydroxylase Domain-containing protein.
Paper: Metabolic Dysregulations and Epigenetics: A Bidirectional Interplay that Drives Tumor Progression. Fabiana Crispo, et al. Cells. 2019 Aug;8(8):798. PMC6721562, F3
Pathway figure: Direct and indirect epigenetic control of cellular metabolism
